MNXR182610: Digalactosyldiacylglycerol synthase

Reaction: UDP + 1-16:0-2-18:3-digalactosyldiacylglycerol = UDP-alpha-D-galactose + 18:1-16:1-MGDG
Not balanced or not checked.
EC numbers: 2.4.1.241 (digalactosyldiacylglycerol synthase)

The same reaction in each source database:
- ModelSEED rxn38920 (Digalactosyldiacylglycerol synthase; RXN-1225.c.chlamyexp.CPD-2188_CPD-8164): UDP-galactose + 1-(9Z-octadecenoyl)-2-(7Z-hexadecenoyl)-3-O-beta-D-galactosyl-sn-glycerol, = UDP + 2 H+ + 1-16:0-2-18:3-digalactosyldiacylglycerol
